LexA regulon
Mycobacterium abscessus ATCC 19977, RegPrecise 3

Biological process: SOS response
Effector: DNA damage
Regulator family: LexA
Regulator locus tag: MAB_3038
Regulog: LexA - Mycobacteriaceae
Regulator type: Transcription factor
Regulation mode: repressor
Size: 12 genes in 8 operons
Method: comparative genomics reconstruction; positions are relative to the first gene's start codon

Regulated operons:
- PF02720. Site: TCAAACGCATGTTCGA at -8 (score 5.3). Genes: PF02720 (MAB_4752): HNH endonuclease.
- splB. Site: TCGAACATATGTTCGC at -24 (score 5.3). Genes: splB (MAB_2868c): DNA repair photolyase.
- dnaE2. Site: TCGAACAAATGTTCGA at -73 (score 5.9). Genes: dnaE2 (MAB_3703c): DNA polymerase III alpha subunit (EC 2.7.7.7).
- ruvC-ruvA-ruvB. Site: TCGAACAACTGTTCTA at -82 (score 5.4). Genes: ruvC (MAB_2884c): Crossover junction endodeoxyribonuclease RuvC (EC 3.1.22.4); ruvA (MAB_2883c): Holliday junction DNA helicase RuvA; ruvB (MAB_2882c): Holliday junction DNA helicase RuvB.
- Rv3395c-COG0389. Site: TCGAACATATGTTCTA at -41 (score 5.6). Genes: Rv3395c (MAB_3713c): Recombinase-like hypothetical protein; COG0389 (MAB_3712c): DNA polymerase-like protein PA0670.
- lexA. Sites: TCGATCATGTGTTCGA at -169 (score 5.5); CCGAACATGTGATCGA at -150 (score 5.1); TCGAACACATGTTTGA at -48 (score 5.6). Genes: lexA (MAB_3038): SOS-response repressor and protease LexA (EC 3.4.21.88).
- recA-recX. Site: TCGAACAGATGTTCGC at -143 (score 5.2). Genes: recA (MAB_3060c): Recombinase A; recX (MAB_3059c): Regulatory protein RecX.
- alkB. Site: TCGAACGTATGTGCGA at -28 (score 5.5). Genes: alkB (MAB_1120c): DNA repair system specific for alkylated DNA.
